Cadmium Chloride
Cyprinus carpio, Comparative Toxicogenomics Database, MeSH D019256

Cadmium Chloride results in increased expression of mRNA:
- CAT, CYP2F2, ELOVL6, FGG, MT1, MT2 (PMID 17023062)

Cadmium Chloride results in decreased expression of mRNA:
- CAT (PMID 17023062)

Cadmium Chloride results in decreased activity of protein:
- LHB (PMID 23146792)

Interactions in context:
- Cadmium Chloride inhibits the reaction [LHB protein results in increased activity of CYP19A1 protein] (PMID 23146792)
- Cadmium Chloride inhibits the reaction [LHB protein results in increased expression of CYP19A1 mRNA] (PMID 23146792)
- Cadmium Chloride inhibits the reaction [LHB protein results in increased expression of NR5A1 protein] (PMID 23146792)
- Cadmium Chloride inhibits the reaction [LHB protein results in increased secretion of Estradiol] (PMID 23146792)
